MEF2B (myocyte enhancer factor 2B)
Signalling relations curated in SPIKE. Organism: Homo sapiens.

Member of: MEF2 (family)